A mathematical model


Rules and equations
- d(c1)/dt = c2 * b - c1 * 4 * a
- d(c2)/dt = c1 * 4 * a + c3 * 2 * b + c6 * d - c2 * (b + 3 * a + r)
- d(c3)/dt = c2 * 3 * a + c4 * 3 * b + c7 * d - c3 * (2 * b + a + 2 * r)
- d(c4)/dt = c3 * 2 * a + c5 * 4 * b + c8 * d - c4 * (3 * b + a + 3 * r)
- d(c5)/dt = c4 * a + c9 * d - c5 * (4 * b + 4 * r)
- d(c6)/dt = c2 * r + c7 * 2 * b - c6 * (d + 3 * a)
- d(c7)/dt = c6 * 3 * a + c8 * 3 * b + c3 * 2 * r + c10 * 2 * d - c7 * (2 * b + 2 * a + d + r)
- d(c8)/dt = c7 * 2 * a + c9 * 4 * b + c4 * 3 * r + c11 * 2 * d - c8 * (3 * b + a + d + 2 * r)
- d(c9)/dt = c8 * a + c5 * 4 * r + c12 * 2 * d - c9 * (4 * b + d + 3 * r)
- d(c10)/dt = c11 * 3 * b + c7 * r - c10 * (2 * a + 2 * d)
- d(c11)/dt = c10 * 2 * a + c12 * 4 * b + c8 * 2 * r + c13 * 3 * d - c11 * (3 * b + a + 2 * d + r)
- d(c12)/dt = c11 * a + c9^3 * r + c14 * 3 * d - c12 * (4 * b + 2 * d + 3 * d)
- d(c13)/dt = c14 * 4 * b + c11 * r - c13 * (a + 3 * d)
- d(c14)/dt = c13 * a + c12 * 2 * r + c15 * 4 * d - c14 * (4 * b + 3 * d + r)
- d(c15)/dt = c14 * r + o1 * eta - c15 * (4 * d + theta)
- d(o1)/dt = c15 * theta + o2 * omega - o1 * (eta + psi)
- d(o2)/dt = o1 * psi - o2 * omega
- rk = 8314
- fara = 96485
- temp = 310
- v = vhold + heav(t - ton) * heav(toff - t) * (vtest_1 - vhold) + heav(t - toff) * heav(toff_r - t) * (vtest_2 - vhold)
- eks = rk * temp / fara * log10((ko + 0.01833 * nao) / (ki + 0.01833 * nai))
- gksbar = 0.779 * (1 + 0.6 / (1 + (3.8e-05 / cai)^1.4))
- a = 0.000398 * exp(0.361 * v * fara / (rk * temp))
- b = 5.74e-05 * exp((-0.0923) * v * fara / (rk * temp))
- r = 0.00341 * exp(0.868 * v * fara / (rk * temp))
- d = 0.0012 * exp((-0.33) * v * fara / (rk * temp))
- theta = 0.00647
- eta = 0.0125 * exp((-0.481) * v * fara / (rk * temp))
- psi = 0.00633 * exp(1.27 * v * fara / (rk * temp))
- omega = 0.00491 * exp((-0.679) * fara / (rk * temp))
- iks = gksbar * (o1 + o2) / (c1 + c2 + c3 + c4 + c5 + c6 + c7 + c8 + c9 + c10 + c11 + c12 + c13 + c14 + c15 + o1 + o2) * (v - eks) / scale
- t = time

Functions
- max(x, y) = {x if x > y; otherwise y}
- min(x, y) = {x if x < y; otherwise y}
- heav(x) = {0 if x < 0; 0.5 if x = 0; 1 if x > 0}
- mod(x, y) = {x - y * ceiling(x / y) if x < 0 xor y < 0; otherwise x - y * floor(x / y)}

Parameters
c1 = 1; c2 = 0; c3 = 0; c4 = 0; c5 = 0; c6 = 0; c7 = 0; c8 = 0; c9 = 0; c10 = 0; c11 = 0; c12 = 0
c13 = 0; c14 = 0; c15 = 0; o1 = 0; o2 = 0; ko = 4.5; ki = 136.891; nao = 140; nai = 15; vhold = -80; vtest_1 = 40; vtest_2 = -50
cai = 7.9e-05; scale = 120; ton = 100; toff = 4100; toff_r = 5000

This is IKs_Mar.ode (SBML model, repository matthiaskoenig/sbmlutils).



XPP model
This model was converted from XPP ode format to SBML using sbmlutils-0.1.5a6.
# Markovian model for Human I(Ks) in heart cells which is responsible for cardiac repolarization # Mutations in this channel will be susceptible to induction of early after-depolarizations # Silva J, Rudy Y. Circulation 2005;112:1384-1391
# Constants Rk=8314 Fara=96485 Temp=310
# Initial values init c1=1, c2=0, c3=0, c4=0, c5=0, c6=0, c7=0 init c8=0, c9=0, c10=0, c11=0, c12=0, c13=0, c14=0, c15=0 init o1=0, o2=0
# Values of the model parameters par ko=4.5, ki=136.89149 par nao=140, nai=15 par vhold=-80, vtest_1=40, vtest_2=-50 par cai=7.9e-5 par scale=120
# Voltage clamp protocols par ton=100, toff=4100, toff_r=5000 v = vhold+heav(t-ton)*heav(toff-t)*(vtest_1-vhold)+heav(t-toff)*heav(toff_r-t)*(vtest_2-vhold)
# Expressions Eks = ((Rk*Temp)/Fara)*log((ko+0.01833*nao)/(ki+0.01833*nai)) gksbar = 0.779*(1+0.6/(1+(3.8e-5/cai)^1.4)) a = 3.98e-4*exp(3.61e-1*v*Fara/(Rk*Temp)) b = 5.74e-5*exp(-9.23e-2*v*Fara/(Rk*Temp)) r = 3.41e-3*exp(8.68e-1*v*Fara/(Rk*Temp)) d = 1.2e-3*exp(-3.3e-1*v*Fara/(Rk*Temp)) theta = 6.47e-3 eta = 1.25e-2*exp(-4.81e-1*v*Fara/(Rk*Temp)) psi = 6.33e-3*exp(1.27*v*Fara/(Rk*Temp)) omega = 4.91e-3*exp(-6.79e-1*Fara/(Rk*Temp))
# Gating functions c1' = c2*b - c1*4*a c2' = c1*4*a + c3*2*b + c6*d - c2*(b + 3*a + r) c3' = c2*3*a +c4*3*b + c7*d - c3*(2*b + a + 2*r) c4' = c3*2*a + c5*4*b + c8*d - c4*(3*b + a + 3*r) c5' = c4*a + c9*d - c5*(4*b + 4*r) c6' = c2*r + c7*2*b - c6*(d + 3*a) c7' = c6*3*a + c8* 3*b + c3*2*r + c10*2*d- c7*(2*b + 2*a + d + r) c8' = c7*2*a + c9*4*b + c4*3*r + c11*2*d - c8*(3*b + a + d + 2*r) c9' = c8*a + c5*4*r + c12*2*d - c9*(4*b + d + 3*r) c10' = c11*3*b + c7*r - c10*(2*a + 2*d) c11' = c10*2*a + c12*4*b + c8*2*r + c13*3*d - c11*(3*b + a + 2*d + r) c12' = c11*a + c9**3*r + c14*3*d - c12*(4*b + 2*d + 3*d) c13' = c14*4*b + c11*r - c13*(a + 3*d) c14' = c13*a + c12*2*r + c15*4*d - c14*(4*b + 3*d + r) c15' = c14*r + o1*eta - c15*(4*d + theta) o1' = c15*theta + o2*omega - o1*(eta + psi) o2' = o1*psi - o2*omega
aux iks = Gksbar*(o1+o2)/(c1+c2+c3+c4+c5+c6+c7+c8+c9+c10+c11+c12+c13+c14+c15+o1+o2)*(v-Eks)/scale
@ meth=Euler, dt=.5, total=4550 @ yp=iks, yhi=1.1, ylo=-.1, xlo=0, xhi=4550
done
This file has been produced by sbmlutils.
Copyright © 2017 Matthias Koenig
Redistribution and use of any part of this model, with or without modification, are permitted provided that the following conditions are met:
Redistributions of this SBML file must retain the above copyright notice, this list of conditions and the following disclaimer.
Redistributions in a different form must reproduce the above copyright notice, this list of conditions and the following disclaimer in the documentation and/or other materials provided with the distribution.